CHD4 (chromodomain helicase DNA binding protein 4)
Homo sapiens, TRRUST v2

Content: regulatory links found by sentence-based text mining and checked by hand

Repressed targets (1):
- CD79A (CD79a molecule): PMID 23071088

Targets, direction not stated (1):
- RNF8 (ring finger protein 8): PMID 22531782
